RHEA:48864: isobutylamine N-monooxygenase

Enzyme classification: EC 1.14.14.30, isobutylamine N-monooxygenase
Equation: 2-methylpropan-1-amine + FADH2 + O2 = N-(2-methylpropyl)hydroxylamine + FAD + H2O + 2 H(+)
Participants:
- 2-methylpropan-1-amine [2-methylpropanaminium]: CHEBI:57601; formula C4H12N, charge 1; SMILES CC(C)C[NH3+]
- FADH2 [FADH2(2−)]: CHEBI:58307; formula C27H33N9O15P2, charge -2; SMILES Cc1cc2c(cc1C)N(C[C@H](O)[C@H](O)[C@H](O)COP(=O)([O-])OP(=O)([O-])OC[C@H]1O[C@@H](n3cnc4c(N)ncnc43)[C@H](O)[C@@H]1O)c1[nH]c(=O)[nH]c(=O)c1N2
- O2 [dioxygen]: CHEBI:15379; formula O2, charge 0; SMILES O=O
- N-(2-methylpropyl)hydroxylamine [N-hydroxy-2-methylpropanamine]: CHEBI:131928; formula C4H11NO, charge 0; SMILES CC(C)CNO
- FAD [FAD(3−)]: CHEBI:57692; formula C27H30N9O15P2, charge -3; SMILES Cc1cc2nc3c(=O)[n-]c(=O)nc-3n(C[C@H](O)[C@H](O)[C@H](O)COP(=O)([O-])OP(=O)([O-])OC[C@H]3O[C@@H](n4cnc5c(N)ncnc54)[C@H](O)[C@@H]3O)c2cc1C
- H2O [water]: CHEBI:15377; formula H2O, charge 0; SMILES O
- 2 x H(+) [hydron]: CHEBI:15378; formula H, charge 1; SMILES [H+]
Reaction SMILES (left to right): CC(C)C[NH3+].CC1=CC2=C(C=C1C)N(C[C@H](O)[C@H](O)[C@H](O)COP(=O)([O-])OP(=O)([O-])OC[C@H]1O[C@@H](N3C=NC4=C3N=CN=C4N)[C@H](O)[C@@H]1O)C1=C(N2)C(=O)NC(=O)N1.O=O>>CC(C)CNO.CC1=CC2=C(C=C1C)N(C[C@H](O)[C@H](O)[C@H](O)COP(=O)([O-])OP(=O)([O-])OC[C@H]1O[C@@H](N3C=NC4=C3N=CN=C4N)[C@H](O)[C@@H]1O)C1=NC(=O)[N-]C(=O)C1=N2.[H]O[H].[H+].[H+]
Status: approved, chemically balanced.
Cross-references: KEGG R11403

Enzymes curated in Swiss-Prot (1 proteins, 1 organisms):
- Streptomyces viridifaciens: vlmH, Isobutylamine N-hydroxylase (P96072; experimental; PMID:8990292, PMID:9056232)

Literature: PMID:9287340, PMID:9056232, PMID:8990292
